Protein: APC2 (APC regulator of Wnt signaling pathway 2)
Species: Homo sapiens
Database: PhosphoSitePlus regulatory sites
Protein type: Membrane protein, peripheral
UniProt: O95996

Modified sites with a known effect (3):
- S1160 phosphorylation: QETPLVLsRCSSVSS | domain APC_r | function: protein degradation; molecular association, regulation | process: transcription, inhibited | protein binding: axin 1 (induced) | PMID 24722208
- S1164 phosphorylation: LVLSRCSsVSSLGSF | domain APC_r | function: protein degradation; molecular association, regulation | process: transcription, inhibited | protein binding: axin 1 (induced) | PMID 24722208
- S1167 phosphorylation: SRCSSVSsLGSFESP | domain APC_r | function: protein degradation; molecular association, regulation | process: transcription, inhibited | protein binding: axin 1 (induced) | PMID 24722208
